One subsystem of Koduru2022 - Lactococcus lactis subsp. cremoris MG1363 (BioModels MODEL2210190011), a genome-scale metabolic model of Lactococcus lactis: 1 reaction and 1 gene.

1. XYLXYLc
   H2O + 14bdxyln → D-Xylose  (cytosol)
   Genes: COBRAProtein685 or COBRAProtein685

Subsystem: Starch and sucrose metabolism (Starch)